5-arachidonylglycerol_biosynthesis

Organism: multiple species (generic pathway)
Source: PANTHER Pathway P05726

2-arachydonoylglycerol is an endogenous lipids (or endocanabinoid compounds) that activates brain canabinoid receptors. This pathway illustrates 2 possible routes for its biosynthesis in neurons.
Medline=12843414

Steps (the source gives no order; links and order are inferred where one step's product is used by another):

Step 1. State transition
Inputs: phosphatidylinositol
Outputs: 1,2-DAG
Catalyst: PLC
Where:
  PLC: family of Homo sapiens PLCB3, PLCB1, PLCB2; Bos taurus PLCB1; Canis lupus familiaris PLCB1, PLCB3, PLCB2; Macaca mulatta PLCB1, PLCB2, PLCB3; Monodelphis domestica PLCB1; Mus musculus Plcb3, Plcb2, Plcb1; Pan troglodytes PLCB3, PLCB2, PLCB1; Rattus norvegicus Plcb1, Plcb2, Plcb3
Next: step 2

Step 2. State transition
Inputs: 1,2-DAG
Outputs: 2-AG
Catalyst: DGL
Where:
  DGL: family of Homo sapiens LPL, DAGLA; Bos taurus LPL; Canis lupus familiaris LPL; Gallus gallus LPL; Mus musculus Lpl; Pan troglodytes LPL; Rattus norvegicus Dagla, Lpl

Step 3. State transition
Inputs: phosphatidylinositol
Outputs: lyso-PI
Catalyst: PLA1
Where:
  PLA1: family of Homo sapiens PLA1A, LIPH; Mus musculus Pla1a; Pan troglodytes LIPH, PLA1A; Rattus norvegicus Pla1a
Next: step 4

Step 4. State transition
Inputs: lyso-PI
Outputs: 2-AG
Catalyst: lyso-PLC

Participating genes (7): DAGLA, LIPH, LPL, PLA1A, PLCB1, PLCB2, PLCB3